Left side:
- urate [7,9-dihydro-1H-purine-2,6,8(3H)-trione] (inside): CHEBI:17775; formula C5H4N4O3, charge 0; SMILES O=c1[nH]c(=O)c2[nH]c(=O)[nH]c2[nH]1
- glutarate [glutarate(2−)] (outside): CHEBI:30921; formula C5H6O4, charge -2; SMILES O=C([O-])CCCC(=O)[O-]
Right side:
- urate [7,9-dihydro-1H-purine-2,6,8(3H)-trione] (outside): CHEBI:17775; formula C5H4N4O3, charge 0; SMILES O=c1[nH]c(=O)c2[nH]c(=O)[nH]c2[nH]1
- glutarate [glutarate(2−)] (inside): CHEBI:30921; formula C5H6O4, charge -2; SMILES O=C([O-])CCCC(=O)[O-]
Reaction SMILES (left to right): O=C1NC(=O)C2=C(N1)NC(=O)N2.O=C([O-])CCCC(=O)[O-]>>O=C1NC(=O)C2=C(N1)NC(=O)N2.O=C([O-])CCCC(=O)[O-]
Status: approved, transport across a membrane, chemically balanced.

Enzymes curated in Swiss-Prot (7 proteins, 7 organisms):
- Homo sapiens (Human): SLC22A8, Organic anion transporter 3 (Q8TCC7; experimental; PMID:14586168)
- Macaca fascicularis (Crab-eating macaque) (Cynomolgus monkey): SLC22A8, Organic anion transporter 3 (Q4W8A2; by similarity)
- Mus musculus (Mouse): Slc22a8, Organic anion transporter 3 (O88909; by similarity)
- Oryctolagus cuniculus (Rabbit): SLC22A8, Organic anion transporter 3 (Q8HY24; by similarity)
- Pongo abelii (Sumatran orangutan) (Pongo pygmaeus abelii): SLC22A8, Organic anion transporter 3 (Q5R9C4; by similarity)
- Rattus norvegicus (Rat): Slc22a8, Organic anion transporter 3 (Q9R1U7; by similarity)
- Sus scrofa (Pig): SLC22A8, Organic anion transporter 3 (Q70BM6; by similarity)

Literature: PMID:14586168

These participants make up RHEA:72551: urate(in) + glutarate(out) = urate(out) + glutarate(in)
